Reaction: PMF (MNXM01) [side 1] + L-prolinylglycine (MNXM1370137) [side 1] = PMF (MNXM01) [side 2] + L-prolinylglycine (MNXM1370137) [side 2]
Mass and charge balanced. Transport between compartments.
Compounds:
- PMF (MNXM01; mnx:PMF), H, charge 1, SMILES [H+]
- L-prolinylglycine (MNXM1370137; chebi:61696), C7H12N2O3, charge 0, SMILES O=C([O-])CNC(=O)[C@@H]1CCC[NH2+]1

The same reaction in each source database:
- BiGG: H+ [cytosol] + L-Prolinylglycine [cytosol] = H+ [extracellular] + L-Prolinylglycine [extracellular]
- VMH: h [extracellular] + L-Prolinylglycine [extracellular] => h [cytosol] + L-Prolinylglycine [cytosol]

Names: Transport of Prolylglycine by the apical PEPT1 amino acid transporters across the brush border cells of the enterocytes of the intestine and renal cells

Source identifiers: BiGG PROGLYPEPT1tc, VMH PROGLYPEPT1tc
MetaNetX MNXR103189
